proton motive force protein, PMF (pfm?, PA2950)

Organism: Pseudomonas aeruginosa PAO1
Location: Cytoplasmic
General function: oxidation-reduction process
Specific function: oxidoreductase activity